Relationships of different neurons in the striatum and neurotransmitter signaling involved in interval timing
Unwinding the Molecular Basis of Interval and Circadian Timing. Patricia V. Agostino, et al. Front Integr Neurosci. 2011;5:64. PMC3196210, Figure 2

Relationships of different neurons in the striatum and neurotransmitter signaling involved in interval timing. (A) Schematic representation of the relationship among oscillatory cortical inputs, medium spiny neurons, cholinergic interneurons, glutamatergic afferents, and dopaminergic axons projecting from the substantia nigra pars compacta (SNpc) to the striatum as specified by the Striatal Beat Frequency model of interval timing. The direct output pathway to the globus pallidus – external (GPe) and internal (GPi) segments, and substantia nigra reticulata (SNr) as well as the indirect pathway to the GPe are indicated. Relevant neurotransmitters = acetylcholine (ACh), dopamine (DA), γ-aminobutyric acid (GABA), glutamate (GLU). (B) Detail of dopaminergic, glutamatergic, and cholinergic input to a striatonigral medium spiny neuron as well as the principal signal transduction pathways modulating the contribution of striatal spiny neurons to interval timing. Abbreviations: AC, adenyl cyclase; ACh, acetylcholine; AMPAR, AMPA receptor; CB1, cannabinoid receptor type 1; CRE, cyclic-AMP-response element; CREB, CRE binding protein; DA, dopamine; DAG, 1,2-diacylglycerol; DARPP-32, camp-regulated phosphoprotein of 32 kDa; D1R, dopamine D1 receptor; D2R, dopamine D2 receptor; EC, endocannabinoids; GABA, γ-aminobutyric acid; Glu, glutamate; GP, globus pallidus; IP3, inositol 1,4,5 trisphosphate; M1R, muscrinic acetylcholine receptor 1; M2R, muscarinic acetylcholine receptor 2; mGluR, metabotropic glutamate receptor; NMDAR, N-methyl-d-aspartic acid receptor; NOS, nitric oxide synthase; PKA, protein kinase A; PKC, protein kinase C; SNpc, substantia nigra pars compacta; SNr, substantia nigra pars reticulata; STN, subthalamic nucleus; TrKR, tyrosine kinase receptor.

Candidate Homo sapiens genes, from OCR of the figure and alias matching: GPI, NACA, BDNF, GC
